Maternal Obesity and Tobacco Use Modify the Impact of Genetic Variants on the Occurrence of Conotruncal Heart Defects
Maternal Obesity and Tobacco Use Modify the Impact of Genetic Variants on the Occurrence of Conotruncal Heart Defects. Xinyu Tang, et al. PLoS One. 2014;9(10):e108903. PMC4183535, F4

Related pathways include the folate pathway, which is involved in DNA synthesis, and the methionine and glutathione pathways, which are necessary for DNA methylation and for conjugation of electrophilic substrates, respectively. Substrates and products of enzymatic reactions appear in boxes. Enzymes appear in color-coded bubbles according to their association with birth defects risk and maternal folic acid supplement use (Green), obesity (Purple) and tobacco use (Blue).

Candidate Homo sapiens genes, from OCR of the figure and alias matching: BHMT2, DNMT3A, DNMT3L, BHMT, TCN2, MTHFS, AHCYL2, CBS, GCLC, RFC1, MGMT, GSTA3, GSTA1, GSTA2, GSTA4, GSTM2, HPGDS, NOS3
